Myo3a (MGI:MGI:2183924)
Organism: Mus musculus
Type: Gene Ontology causal activity model

Annotated activities:
- Myo3a has actin filament binding [direct assay: PMID 22264607]
- Myo3a has microfilament motor activity [direct assay: PMID 22264607]
- Myo3a acts causally upstream of or within peptidyl-serine phosphorylation [direct assay: PMID 21895655]
- Myo3a acts causally upstream of or within sensory perception of sound [mutant phenotype: PMID 21165622]
- Myo3a acts causally upstream of or within positive regulation of filopodium assembly [genetic interaction: PMID 22264607]
- Myo3a acts causally upstream of or within inner ear development [mutant phenotype: PMID 21165622]
- Myo3a acts causally upstream of or within protein autophosphorylation [direct assay: PMID 21895655]
- Myo3a acts causally upstream of or within peptidyl-threonine phosphorylation [direct assay: PMID 21895655]
- Myo3a has protein serine/threonine kinase activity [direct assay: PMID 21895655]
Other statements:
- Myo3a (located in filopodium tip) [direct assay: PMID 22264607]
- Myo3a (located in photoreceptor inner segment (part of retina layer)) [direct assay: PMID 19332056]
- Myo3a (located in stereocilium tip (part of cochlear inner hair cell)) [direct assay: PMID 21165622]
- Myo3a (located in stereocilium tip (part of cochlear inner hair cell)) [direct assay: PMID 22264607]
- Myo3a (located in stereocilium tip (part of cochlear outer hair cell)) [direct assay: PMID 21165622]